EC 3.1.99.B3: Hef endonuclease (BRENDA)
Reaction: structure-specific endonuclease cleaving the DNA strand at the 5'-side of nicked or flapped positions in the duplex DNA.
Class: Hydrolases > Acting on ester bonds > 3.1.99.B3 Hef endonuclease
Synonyms: HEF, Hef nuclease, HefHhH, helicase-associated endonuclease for fork-structured DNA

Protein in Pyrococcus furiosus: studied in [Komori 2002, Nishino 2005]
Substrates and products in Pyrococcus furiosus: structure-specific endonuclease cleaving the DNA strand at the 5'-side of nicked or flapped positions in the duplex DNA [Komori 2002]
Function in Pyrococcus furiosus: physiological function (may be a prototypical enzyme for resolving stalled forks during DNA replication, as well as working at nucleotide excision repair) [Komori 2002]
Purification in Pyrococcus furiosus: full-length Hef protein can not be produced in Escherichia coli. The gene for the N-terminal domain (Met1-Ala546) is easily cloned into the same vector. The gene product is designated as N546. The cloning of the gene for the C-terminal domain (Gln547-Glu763) into the same expression vector is difficult. One clone is obtained, however, the plasmid from the clone contains a single base substitution, which causes a single base substitution, which causes a single amino acid change from Phe to Leu. The mutant protein has the same cleavage specificity and is designated C547' [Komori 2002]
Names used in Pyrococcus furiosus: HEF [Komori 2002]; helicase-associated endonuclease for fork-structured DNA [Komori 2002]; Hef nuclease [Nishino 2005]; HefHhH [Nishino 2005]

References:
[Komori 2002] Komori, K.; Fujikane, R.; Shinagawa, H.; Ishino, Y. Novel endonuclease in Archaea cleaving DNA with various branched structure (2002), Genes Genet. Syst., 77, 227-241.
[Nishino 2005] Nishino, T.; Komori, K.; Ishino, Y.; Morikawa, K. Structural and functional analyses of an archaeal XPF/Rad1/Mus81 nuclease: asymmetric DNA binding and cleavage mechanisms (2005), Structure, 13, 1183-1192.